A compound

Properties
  Formula: C10H16O2
  Exact mass: 168.1150
  Mol weight: 168.23

Reactions
  (+)-Camphor + Reduced putidaredoxin + Oxygen <=> this compound + Oxidized putidaredoxin + H2O (R10047, EC 1.14.15.10)
  this compound <=> Bornane-2,6-dione (R13094)

Pathways
  Pinene, camphor and geraniol degradation (map00907)

Name of this compound: (+)-6-endo-Hydroxycamphor
KEGG compound C20323

Cross-references
  PubChem: 163312061
  ChEBI: 181388
